Organism: Homo sapiens
Source: Ramilowski_location, locational category of intercellular communication

Members (96):
- ACY3, AJAP1, AKAP7, AQP2, AQP3, ATP6V0A4, BEST1, CD300LG, CDHR2, CHRM3, CIB1, CLCA2, CLDN7, CRB1, CRB3, CSPG4, CXADR, DPEP1, DPP4, DUOX1, DUOX2, ENPP1, EPCAM, EZR, FRMPD2, GPR143, IL6R, KCNQ4, LCT, LIN7A, LIN7B, LIN7C, MAL2, MAP4K2, MAP7, MEGF10, MEGF11, MFSD4B, MGAM, MPDZ, MREG, MSN, MUC1, MUC13, MUC20, NAALADL1, NHS, NOD1, NPC1L1, OSCP1
- OTOA, OTOF, OTOG, PALM, PATJ, PLB1, PODXL, POPDC1, PRKG2, PROM1, PROM2, RHBG, RHCG, SCNN1A, SCNN1B, SCNN1G, SI, SLC12A6, SLC14A2, SLC22A1, SLC22A7, SLC22A8, SLC26A3, SLC29A1, SLC29A2, SLC29A4, SLC39A5, SLC3A2, SLC46A1, SLC4A4, SLC4A5, SLC4A7, SLC5A12, SLC5A8, SLC67A1, SLC6A20, SLC7A5, SLC7A6, SLC7A7, SLC7A8, SLC9A4, SLCO1B1, SLCO1B3, SLCO4C1, TRPV5, UMOD

Category: plasma membrane